8-phenyloctanoyl-CoA (cpd45844) in ModelSEED biochemistry

formula C35H50N7O17P3S, charge -4, mass 965.798; SMILES CC(C)(COP(=O)([O-])OP(=O)([O-])OC[C@H]1O[C@@H](n2cnc3c(N)ncnc32)[C@H](O)[C@@H]1OP(=O)([O-])[O-])[C@@H](O)C(=O)NCCC(=O)NCCSC(=O)CCCCCCCc1ccccc1; InChIKey WPZUDXUQEPIEDK-QSGBVPJFSA-J

MetaCyc CPD-22508

Formed in:
- ATP + CoA + 8-phenyloctanoate <=> PPi + AMP + 8-phenyloctanoyl-CoA (rxn58111)
Consumed in:
- ETF-Oxidized + 8-phenyloctanoyl-CoA <=> ETF-Reduced + (2E)-phenyloct-2-enoyl-CoA (rxn60013)